Curated chemical-gene interactions, Comparative Toxicogenomics Database
Organism: Homo sapiens

Interactions in context:
- the compound promotes the reaction [Zinc Sulfate inhibits the reaction [Aflatoxin B1 results in increased expression of CASP3 mRNA]] (PMID 27017951)
- [the compound co-treated with Zinc Sulfate] inhibits the reaction [Aflatoxin B1 results in increased expression of CASP8 mRNA] (PMID 27017951)
- CLCN3 protein results in increased susceptibility to the compound (PMID 12843258)
- the compound inhibits the reaction [Zinc Sulfate promotes the reaction [Aflatoxin B1 results in increased expression of MT1A mRNA]] (PMID 27017951)
- the compound inhibits the reaction [Zinc Sulfate promotes the reaction [Aflatoxin B1 results in increased expression of MT2A mRNA]] (PMID 27017951)
- the compound inhibits the reaction [SLC22A6 protein affects the transport of Uric Acid] (PMID 12472777)
- [the compound co-treated with Zinc Sulfate] promotes the reaction [Aflatoxin B1 results in increased expression of SOD1 mRNA] (PMID 27017951)

Effects on cell and tissue processes:
- [the compound co-treated with Zinc Sulfate] inhibits the reaction [Aflatoxin B1 results in increased apoptotic process], in Hep G2 Cells (PMID 27017951)
- the compound inhibits the reaction [Aflatoxin B1 results in increased apoptotic process], in Hep G2 Cells (PMID 27017951)
- [sodium arsenite affects carbohydrate metabolic process] which results in decreased abundance of the compound, in Hep G2 Cells (PMID 38734222)
- the compound results in increased cell death, in Hep G2 Cells (PMID 27017951)
- the compound inhibits the reaction [Aflatoxin B1 results in increased cellular response to DNA damage stimulus], in Hep G2 Cells (PMID 27017951)
- [Zinc Sulfate co-treated with the compound] inhibits the reaction [Aflatoxin B1 results in increased cellular response to DNA damage stimulus], in Hep G2 Cells (PMID 27017951)
- [the compound co-treated with Zinc Sulfate] inhibits the reaction [Aflatoxin B1 results in decreased DNA methylation on cytosine within a CG sequence], in Hep G2 Cells (PMID 27017951)
- [Zinc Sulfate co-treated with the compound] inhibits the reaction [Aflatoxin B1 results in increased negative regulation of mitotic cell cycle], in Hep G2 Cells (PMID 27017951)
- the compound results in decreased positive regulation of voltage-gated chloride channel activity, in Neuroglia, Cell Line, Tumor (PMID 12843258)
- [the compound results in decreased positive regulation of voltage-gated chloride channel activity] which results in decreased import of Chlorides, in Neuroglia, Cell Line, Tumor (PMID 12843258)
- [ochratoxin A affects regulation of cellular metabolic process] which results in increased abundance of the compound, in Kidney Tubules, Proximal, Cell Line (PMID 30559759)
- [potassium bromate affects regulation of cellular metabolic process] which results in decreased abundance of the compound, in Kidney Tubules, Proximal, Cell Line (PMID 30559759)
- [Zoledronic Acid affects regulation of cellular metabolic process] which results in increased abundance of the compound, in Kidney Tubules, Proximal, Epithelial Cells, Cell Line (PMID 28871336)

Compound: gluconic acid (MeSH C030691)
